RSRC2 (arginine/serine-rich coiled-coil 2)
Signalling relations curated in SPIKE. Organism: Homo sapiens.

Interacts with: UBQLN4 (Y2H) [PMID 16713569]